N-((2-(hydroxyaminocarbonyl)methyl)-4-methylpentanoyl)-3-(2'-naphthyl)alanylalanine, 2-aminoethylamide
Homo sapiens, Comparative Toxicogenomics Database, MeSH C092152

N-((2-(hydroxyaminocarbonyl)methyl)-4-methylpentanoyl)-3-(2'-naphthyl)alanylalanine, 2-aminoethylamide results in decreased secretion of protein:
- SDC1, SDC4 (PMID 19875451)

Interactions in context:
- N-((2-(hydroxyaminocarbonyl)methyl)-4-methylpentanoyl)-3-(2'-naphthyl)alanylalanine, 2-aminoethylamide inhibits the reaction [1-nitropyrene results in increased expression of CXCL8 mRNA] (PMID 21540303)
- N-((2-(hydroxyaminocarbonyl)methyl)-4-methylpentanoyl)-3-(2'-naphthyl)alanylalanine, 2-aminoethylamide inhibits the reaction [Diacetyl results in increased expression of and results in increased secretion of CXCL8 protein] (PMID 30851105)
- N-((2-(hydroxyaminocarbonyl)methyl)-4-methylpentanoyl)-3-(2'-naphthyl)alanylalanine, 2-aminoethylamide inhibits the reaction [ferrous sulfate results in increased expression of CXCL8 mRNA] (PMID 21540303)
- N-((2-(hydroxyaminocarbonyl)methyl)-4-methylpentanoyl)-3-(2'-naphthyl)alanylalanine, 2-aminoethylamide inhibits the reaction [Lipopolysaccharides results in increased expression of CXCL8 mRNA] (PMID 21540303)
- N-((2-(hydroxyaminocarbonyl)methyl)-4-methylpentanoyl)-3-(2'-naphthyl)alanylalanine, 2-aminoethylamide inhibits the reaction [Silicon Dioxide analog results in increased secretion of CXCL8 protein] (PMID 24844442)
- N-((2-(hydroxyaminocarbonyl)methyl)-4-methylpentanoyl)-3-(2'-naphthyl)alanylalanine, 2-aminoethylamide inhibits the reaction [Silicon Dioxide results in increased expression of CXCL8 mRNA] (PMID 21540303)
- N-((2-(hydroxyaminocarbonyl)methyl)-4-methylpentanoyl)-3-(2'-naphthyl)alanylalanine, 2-aminoethylamide inhibits the reaction [Diacetyl results in increased phosphorylation of EGFR protein] (PMID 30851105)
- N-((2-(hydroxyaminocarbonyl)methyl)-4-methylpentanoyl)-3-(2'-naphthyl)alanylalanine, 2-aminoethylamide inhibits the reaction [ELANE protein results in increased phosphorylation of EGFR protein] (PMID 17456367)
- N-((2-(hydroxyaminocarbonyl)methyl)-4-methylpentanoyl)-3-(2'-naphthyl)alanylalanine, 2-aminoethylamide inhibits the reaction [ELANE protein results in increased expression of MUC5AC mRNA] (PMID 17456367)
- N-((2-(hydroxyaminocarbonyl)methyl)-4-methylpentanoyl)-3-(2'-naphthyl)alanylalanine, 2-aminoethylamide inhibits the reaction [ELANE protein results in increased expression of MUC5AC protein] (PMID 17456367)
- N-((2-(hydroxyaminocarbonyl)methyl)-4-methylpentanoyl)-3-(2'-naphthyl)alanylalanine, 2-aminoethylamide inhibits the reaction [ELANE protein results in increased expression of TGFA protein] (PMID 17456367)
- N-((2-(hydroxyaminocarbonyl)methyl)-4-methylpentanoyl)-3-(2'-naphthyl)alanylalanine, 2-aminoethylamide inhibits the reaction [[IFNG protein co-treated with TNF protein] results in increased secretion of SDC1 protein] (PMID 19875451)
- N-((2-(hydroxyaminocarbonyl)methyl)-4-methylpentanoyl)-3-(2'-naphthyl)alanylalanine, 2-aminoethylamide inhibits the reaction [[IFNG protein co-treated with TNF protein] results in increased secretion of SDC4 protein] (PMID 19875451)
- N-((2-(hydroxyaminocarbonyl)methyl)-4-methylpentanoyl)-3-(2'-naphthyl)alanylalanine, 2-aminoethylamide inhibits the reaction [Silicon Dioxide analog results in increased secretion of IL6 protein] (PMID 24844442)
- N-((2-(hydroxyaminocarbonyl)methyl)-4-methylpentanoyl)-3-(2'-naphthyl)alanylalanine, 2-aminoethylamide inhibits the reaction [Dronabinol results in increased phosphorylation of MAPK1 protein] (PMID 29928919)
- N-((2-(hydroxyaminocarbonyl)methyl)-4-methylpentanoyl)-3-(2'-naphthyl)alanylalanine, 2-aminoethylamide inhibits the reaction [Dronabinol results in increased phosphorylation of MAPK3 protein] (PMID 29928919)
- N-((2-(hydroxyaminocarbonyl)methyl)-4-methylpentanoyl)-3-(2'-naphthyl)alanylalanine, 2-aminoethylamide inhibits the reaction [Tetradecanoylphorbol Acetate inhibits the reaction [MIF protein binds to Heparan Sulfate Proteoglycans]] (PMID 26852939)
- N-((2-(hydroxyaminocarbonyl)methyl)-4-methylpentanoyl)-3-(2'-naphthyl)alanylalanine, 2-aminoethylamide inhibits the reaction [Tetradecanoylphorbol Acetate results in increased secretion of SDC1 protein] (PMID 19875451, 26852939)
- N-((2-(hydroxyaminocarbonyl)methyl)-4-methylpentanoyl)-3-(2'-naphthyl)alanylalanine, 2-aminoethylamide inhibits the reaction [Tetradecanoylphorbol Acetate results in increased secretion of SDC4 protein] (PMID 19875451)
- N-((2-(hydroxyaminocarbonyl)methyl)-4-methylpentanoyl)-3-(2'-naphthyl)alanylalanine, 2-aminoethylamide inhibits the reaction [Silicon Dioxide analog results in increased secretion of TGFA protein] (PMID 24844442)
- N-((2-(hydroxyaminocarbonyl)methyl)-4-methylpentanoyl)-3-(2'-naphthyl)alanylalanine, 2-aminoethylamide inhibits the reaction [hydroquinone results in decreased expression of and results in increased secretion of TNF protein] (PMID 23791922)
